Reaction: H(+) [side 1] + ADP [side 1] + estrone 3-sulfate [side 2] + phosphate [side 1] = ATP [side 1] + estrone 3-sulfate [side 1] + H2O [side 1]
Mass and charge balanced. Transport between compartments.
Compounds:
- H(+) (MNXM1; mnx:PROTON), H, charge 1, SMILES [H+]
- ADP (MNXM40333; chebi:456216), C10H12N5O10P2, charge -3, SMILES NC1=NC=NC2=C1N=CN2[C@@H]1O[C@H](COP(=O)([O-])OP(=O)([O-])[O-])[C@@H](O)[C@H]1O
- estrone 3-sulfate (MNXM727399; chebi:60050), C18H21O5S, charge -1, SMILES C[C@]12CC[C@@H]3C4=C(C=C(OS(=O)(=O)[O-])C=C4)CC[C@H]3[C@@H]1CCC2=O
- phosphate (MNXM9; chebi:43474), HO4P, charge -2, SMILES [H]OP(=O)([O-])[O-]
- ATP (MNXM3; chebi:30616), C10H12N5O13P3, charge -4, SMILES NC1=NC=NC2=C1N=CN2[C@@H]1O[C@H](COP(=O)([O-])OP(=O)([O-])OP(=O)([O-])[O-])[C@@H](O)[C@H]1O
- H2O (WATER; mnx:WATER), H2O, charge 0, SMILES [H]O[H]

The same reaction in each source database:
- BiGG: ADP C10H12N5O10P2 [cytosol] + H+ [cytosol] + Phosphate [cytosol] + Estrone 3-sulfate [extracellular] = ATP C10H12N5O13P3 [cytosol] + H2O H2O [cytosol] + Estrone 3-sulfate [cytosol]
- VMH: Water [cytosol] + ATP [cytosol] + estrone 3-sulfate(1-) [cytosol] => h [cytosol] + ADP [cytosol] + hydrogenphosphate [cytosol] + estrone 3-sulfate(1-) [extracellular]

Names: Estrone-Sulphate Transport by ABCa11

Source identifiers: BiGG ESTROSABCCte, VMH ESTROSABCCte
MetaNetX MNXR156188
